# sodium transport system permease protein
KEGG ortholog K09696
Symbol: natB

Pathways
- ABC transporters (map02010)
- Two-component system (map02020)

Functional classification
- KEGG Orthology (KO) > Brite Hierarchies > Protein families: signaling and cellular processes > Transporters
- Transporters > ABC transporters, prokaryotic type > ABC-2 type and other transporters > Sodium transporter

Genes in model organisms
- Bacillus subtilis subsp. subtilis 168: natB

Cross-references
- COG: COG1668
- TC: 3.A.1.115

References
- Ogura M et al. The Bacillus subtilis NatK-NatR two-component system regulates expression of the natAB operon encoding an ABC transporter for sodium ion extrusion. Microbiology 153:667-75 (2007) PMID:17322186 [Bacillus]
- Cheng J et al. A two-gene ABC-type transport system that extrudes Na+ in Bacillus subtilis is induced by ethanol or protonophore. Mol Microbiol 23:1107-20 (1997) PMID:9106203
